TBX2
Organism: Homo sapiens
Identifier: Q13207
Protein name: T-box transcription factor TBX2

Regulation collected from pathway and interaction resources:
- TBX20 (T-box transcription factor TBX20) represses transcription of TBX2 [GEREDB, GOA; PMID 15843407, 15901664, 19661464]
- E2F4 (Transcription factor E2F4) represses transcription of TBX2 [ExTRI, HTRIdb, NTNU.Curated; PMID 22002537, 17531812]
- MITF (Microphthalmia-associated transcription factor) induces transcription of TBX2 [ExTRI, NTNU.Curated, TFactS, DoRothEA confidence D; PMID 10770922, 1999537]
- PAX3 (Paired box protein Pax-3) induces transcription of TBX2 [ExTRI, SIGNOR; PMID 23020925, 25211658]
- HEY2 (Hairy/enhancer-of-split related with YRPW motif protein 2) represses transcription of TBX2 [GOA; PMID 17259303]

Intercellular roles and location: intracellular
SIGNOR pathways: Rhabdomyosarcoma